Pathway figure: T-cell immune regulation by IDO1
Paper: Remarkable Role of Indoleamine 2,3-Dioxygenase and Tryptophan Metabolites in Infectious Diseases: Potential Role in Macrophage-Mediated Inflammatory Diseases. Yuki Murakami, et al. Mediators Inflamm. 2013;2013:391984. PMC3588179, F2
Possible Homo sapiens genes, matched automatically to the figure's text: APCS, CD19, PDC

Caption: T-cell immune regulation by IDO1. (a) IDO1 is induced by IFN-γ-dependent and/or -independent signal pathways, depending on the variety of immune stimuli by macrophages and dendritic cells (DCs) [, ]. IDO1 activity is suppressed by the formation of NO or the competitive enzyme inhibitor, 1MT. Marked increases in IDO1 suppress immune responses by locally depleting L-TRP and preventing T-cell proliferation []. Expression of IDO1 has been observed in certain types of activated macrophages and DCs. IDO1-expressing cells deplete TRP from the extracellular milieu and secrete TRP metabolites, including KYN, 3-HK, 3-HAA, and QUIN, which induce T-cell apoptosis and suppress immune responses in vitro. (b) CD19+ plasmacytoid DCs (pDCs) express high levels of IDO1, which can activate mature regulatory T (Treg) cells via activation of the protein kinase general control nonderepressing-2 (GCN2) pathway of protein synthesis inhibition []. pDC-produced IDO1 and activated Treg can convert naïve T cells into new Treg. IDO1 acts in an autocrine manner to suppress pDC production of IL-6, which prevents the conversion of Treg into IL-17-producing Th17 proinflammatory cells []. IDO1 also downregulates type I IFN (IFN-α) production by pDC [].
